# BMP2
Organism: Homo sapiens
Identifier: P12643
Protein name: Bone morphogenetic protein 2

Regulation collected from pathway and interaction resources:
1. BMPR1A (Bone morphogenetic protein receptor type-1A) acts on BMP2 [BioGRID, CellCall, Cui2007, DIP, HINT, HPMR, HPRD, InnateDB, IntAct, Lit-BM-17, PhosphoPoint, SPIKE, Wang; PMID 10692589, 11263668, 10880444, 10881198, 16672363, 25938661, 10712517, 15064755, 17295905, 17483092, 18070108, 18160401, 18937504, 19804412, 20860622, 21054789, 12700180, 17145710]
2. BMP2 (Bone morphogenetic protein 2) activates BMP2 [HINT, HPRD, InnateDB, Lit-BM-17, SIGNOR; PMID 10074410, 10692589, 10881198, 15064755, 17295905, 18160401, 18477456, 25938661, 31019025, 36726183, 16672363, 23122408, 11178121]
3. BMPR1B (Bone morphogenetic protein receptor type-1B) acts on BMP2 [CellCall, HINT, HPMR, HPRD, Lit-BM-17, PhosphoPoint, Wang; PMID 10712517, 18070108, 19229295, 12700180, 15064755, 7811286, 9872992]
4. BMPR2 (Bone morphogenetic protein receptor type-2) acts on BMP2 [BioGRID, CellCall, Cui2007, DIP, HINT, HPRD, InnateDB, Lit-BM-17, PhosphoPoint, Wang; PMID 24337809, 10880444, 25938661, 10712517, 17295905, 18342887, 7791754]
5. ACVR2A (Activin receptor type-2A) acts on BMP2 [BioGRID, DIP, HINT, InnateDB, PhosphoPoint; PMID 16672363, 10880444, 25938661, 17295905, 17483092, 18070108]
6. NOG (Noggin) inhibits BMP2 [CellChatDB-cofactors, HINT, HPRD, KEGG-MEDICUS, SIGNOR, SPIKE, Wang; PMID 10657699, 15064755, 19804412, 36642181, 12700180]
7. NEO1 (Neogenin) inhibits BMP2 [HINT, SignaLink3; PMID 18335997, 25938661, 21149453]
8. ACVR1 (Activin receptor type-1) acts on BMP2 [CellCall, HPRD, PhosphoPoint; PMID 8006002]
9. CHRD (Chordin) inhibits BMP2 [CellChatDB-cofactors, HPRD, KEGG-MEDICUS, Wang; PMID 15064755]
10. GREM1 (Gremlin-1) inhibits BMP2 [CellChatDB-cofactors, HPRD, KEGG-MEDICUS; PMID 15064755]
11. GREM2 (Gremlin-2) inhibits BMP2 [CellChatDB-cofactors, HPRD, KEGG-MEDICUS; PMID 15039429]
12. MGP (Matrix Gla protein) activates BMP2 [HPRD, Wang; PMID 11741887]
13. TGFB1 (Transforming growth factor beta-1 proprotein) inhibits BMP2 [HPRD, Wang; PMID 11456401]
14. Signalling regulators without a cited paper, each inhibits BMP2: ASPN, CASR, CDK6, ESRRG, MAP3K7, SMAD6, SMAD7, TNFAIP6 [Wang]; BMP3, LEFTY1, LEFTY2 [CellChatDB-cofactors]; NBL1 [CellChatDB-cofactors, KEGG-MEDICUS]
15. Signalling regulators without a cited paper, each activates BMP2: GLI1, GLI2, GLI3, PCSK1, PTH, RUNX2, TNFSF11 [Wang]
16. NFKB1 complex induces transcription of BMP2 [ExTRI, GEREDB, TRRUST; PMID 12759356, 16835229, 17884819, 18942118, 19140318, 23928875]
17. NFKB1+NFKB2 complex induces transcription of BMP2 [ExTRI, GEREDB, TRRUST; PMID 12759356, 16835229, 17884819, 18942118, 19140318, 23928875]
18. NFKB1+REL complex induces transcription of BMP2 [ExTRI, GEREDB, TRRUST; PMID 12759356, 16835229, 17884819, 18942118, 19140318, 23928875]
19. NFKB1+RELA complex induces transcription of BMP2 [ExTRI, GEREDB, TRRUST; PMID 12759356, 16835229, 17884819, 18942118, 19140318, 23928875]
20. NFKB1+RELB complex induces transcription of BMP2 [ExTRI, GEREDB, TRRUST; PMID 12759356, 16835229, 17884819, 18942118, 19140318, 23928875]
21. NFKB2 complex induces transcription of BMP2 [ExTRI, GEREDB, TRRUST; PMID 12759356, 16835229, 17884819, 18942118, 19140318, 23928875]
22. NFKB2+REL complex induces transcription of BMP2 [ExTRI, GEREDB, TRRUST; PMID 12759356, 16835229, 17884819, 18942118, 19140318, 23928875]
23. NFKB2+RELA complex induces transcription of BMP2 [ExTRI, GEREDB, TRRUST; PMID 12759356, 16835229, 17884819, 18942118, 19140318, 23928875]
24. NFKB2+RELB complex induces transcription of BMP2 [ExTRI, GEREDB, TRRUST; PMID 12759356, 16835229, 17884819, 18942118, 19140318, 23928875]
25. REL complex induces transcription of BMP2 [ExTRI, GEREDB, TRRUST; PMID 12759356, 16835229, 17884819, 18942118, 19140318, 23928875]
26. RELA complex induces transcription of BMP2 [ExTRI, GEREDB, TRRUST; PMID 12759356, 16835229, 17884819, 18942118, 19140318, 23928875]
27. RELA+RELB complex induces transcription of BMP2 [ExTRI, GEREDB, TRRUST; PMID 12759356, 16835229, 17884819, 18942118, 19140318, 23928875]
28. RELB complex induces transcription of BMP2 [ExTRI, GEREDB, TRRUST; PMID 12759356, 16835229, 17884819, 18942118, 19140318, 23928875]
29. REL+RELA complex induces transcription of BMP2 [ExTRI, GEREDB, TRRUST; PMID 12759356, 16835229, 17884819, 18942118, 19140318, 23928875]
30. REL+RELB complex induces transcription of BMP2 [ExTRI, GEREDB, TRRUST; PMID 12759356, 16835229, 17884819, 18942118, 19140318, 23928875]
31. RELA (Transcription factor p65) induces transcription of BMP2 [ExTRI, GEREDB, TRRUST, DoRothEA confidence D; PMID 12759356, 16835229, 17884819, 19140318]
32. NFKB1 (Nuclear factor NF-kappa-B p105 subunit) induces transcription of BMP2 [ExTRI, TRRUST, DoRothEA confidence D; PMID 12759356, 16835229, 19140318]
33. ESR1 (Estrogen receptor) induces transcription of BMP2 [ExTRI, NTNU.Curated, PAZAR, DoRothEA confidence D; PMID 12511606, 19009553]
34. GLI2 (Transcription activator GLI2) induces transcription of BMP2 [ExTRI, NTNU.Curated, SIGNOR; PMID 16880529, 19103752]
35. SP1 (Transcription factor Sp1) induces transcription of BMP2 [ExTRI, TFactS; PMID 12220517, 19009553]
36. CREB1 (Cyclic AMP-responsive element-binding protein 1) induces transcription of BMP2 [ExTRI, NTNU.Curated; PMID 21695256]
37. CTNNB1 (Catenin beta-1) induces transcription of BMP2 [TFactS; PMID 15579438]
38. DNMT1 (DNA (cytosine-5)-methyltransferase 1) represses transcription of BMP2 [TRRUST, DoRothEA confidence D; PMID 21551187]
39. FGF2 (Fibroblast growth factor 2) induces transcription of BMP2 [SIGNOR; PMID 15780951]
40. HEY1 (Hairy/enhancer-of-split related with YRPW motif protein 1) represses transcription of BMP2 [ExTRI, TRRUST, DoRothEA confidence D; PMID 21945409]
41. MSX1 (Homeobox protein MSX-1) induces transcription of BMP2 [ExTRI, NTNU.Curated; PMID 10704389]
42. NOTCH1 (Neurogenic locus notch homolog protein 1) represses transcription of BMP2 [GOA; PMID 19695258]
43. RUNX2 (Runt-related transcription factor 2) induces transcription of BMP2 [ExTRI, NTNU.Curated, SIGNOR; PMID 15765505]
44. SMAD5 (SMAD family member 5) induces transcription of BMP2 [ExTRI, NTNU.Curated; PMID 12084724]
45. TCF7L2 (Transcription factor 7-like 2) induces transcription of BMP2 [NTNU.Curated; PMID 23032104]
46. TFAP2B (Transcription factor AP-2-beta) induces transcription of BMP2 [GOA; PMID 21829553]
47. hsa-let-7a targets the mRNA of BMP2 [miRTarBase; PMID 34228237]
48. hsa-miR-106a targets the mRNA of BMP2 [miRTarBase; PMID 23399447]
49. hsa-miR-140 targets the mRNA of BMP2 [miRTarBase; PMID 33425897]
50. hsa-miR-17-5p targets the mRNA of BMP2 [miRTarBase; PMID 23399447]
51. hsa-miR-513a-3p targets the mRNA of BMP2 [miRTarBase; PMID 37118847]
52. hsa-miR-628-5p targets the mRNA of BMP2 [miRTarBase; PMID 34152611]
53. hsa-miR-654-5p targets the mRNA of BMP2 [miRTarBase; PMID 32898999]
54. Binding partners, no direction known: GLI1 [KEGG]; RGMA [DIP, HINT, Wang; PMID 25938661]

Intercellular roles and location: extracellular, intracellular, ligand, secreted
SignaLink pathways: TGF